One subsystem of OptFlux repository model iMA871, a genome-scale metabolic model of an organism that the file does not name: 22 reactions and 1 gene.

1. [ACP]acetyltransferase, EC 2.3.1.38
   Butanoyl-[acp] + Coenzyme A_C21H36N7O16P3S <=> Butanoyl-CoA + Acyl-carrier protein_HSR  (cytoplasm)
   Genes: g43740

2. [ACP]acetyltransferase, EC 2.3.1.38
   Octadecadienoyl-[acp]_C18H31OSR + Coenzyme A_C21H36N7O16P3S <=> Acyl-carrier protein_HSR + Octadecadienoyl-CoA_C39H66N7O17P3S  (cytoplasm)
   Genes: g43740

3. [ACP]acetyltransferase, EC 2.3.1.38
   Octadecatrienoyl-[acp]_C18H29OSR + Coenzyme A_C21H36N7O16P3S <=> Acyl-carrier protein_HSR + Octadecatrienoyl-CoA_C39H64N7O17P3S  (cytoplasm)
   Genes: g43740

4. [ACP]acetyltransferase, EC 2.3.1.38
   Coenzyme A_C21H36N7O16P3S + Nonadecanoyl-[acp]_C19H37OSR <=> Nonadecanoyl-CoA_C40H72N7O17P3S + Acyl-carrier protein_HSR  (cytoplasm)
   Genes: g43740

5. [ACP]acetyltransferase, EC 2.3.1.38
   Nonadecenoyl-[acp]_C19H35OSR + Coenzyme A_C21H36N7O16P3S <=> Acyl-carrier protein_HSR + Nonadecenoyl-CoA_C40H70N7O17P3S  (cytoplasm)
   Genes: g43740

6. [ACP]acetyltransferase, EC 2.3.1.38
   Coenzyme A_C21H36N7O16P3S + Heptadecanoyl-[acp]_C17H33OSR <=> Heptadecanoyl-CoA_C38H68N7O17P3S + Acyl-carrier protein_HSR  (cytoplasm)
   Genes: g43740

7. [ACP]acetyltransferase, EC 2.3.1.38
   Heptadecenoyl-[acp]_C17H31OSR + Coenzyme A_C21H36N7O16P3S <=> Acyl-carrier protein_HSR + Heptadecenoyl-CoA_C38H66N7O17P3S  (cytoplasm)
   Genes: g43740

8. [ACP]acetyltransferase, EC 2.3.1.38
   Octadecanoyl-[acp] + Coenzyme A_C21H36N7O16P3S <=> Octadecanoyl-CoA + Acyl-carrier protein_HSR  (cytoplasm)
   Genes: g43740

9. [ACP]acetyltransferase, EC 2.3.1.38
   Coenzyme A_C21H36N7O16P3S + Octadecenoyl-[acp]_C18H33OSR <=> Acyl-carrier protein_HSR + Octadecenoyl-CoA_C39H68N7O17P3S  (cytoplasm)
   Genes: g43740

10. [ACP]acetyltransferase, EC 2.3.1.38
   Hexadecadienoyl-[acp]_C16H27OSR + Coenzyme A_C21H36N7O16P3S <=> Acyl-carrier protein_HSR + Hexadecadienoyl-CoA_C37H62N7O17P3S  (cytoplasm)
   Genes: g43740

11. [ACP]acetyltransferase, EC 2.3.1.38
   Nonadecadienoyl-[acp]_C19H33OSR + Coenzyme A_C21H36N7O16P3S <=> Acyl-carrier protein_HSR + Nonadecadienoyl-CoA_C40H68N7O17P3S  (cytoplasm)
   Genes: g43740

12. [ACP]acetyltransferase, EC 2.3.1.38
   Tetradecenoyl-[acp]_C14H25OSR + Coenzyme A_C21H36N7O16P3S <=> Tetradecenoyl-CoA + Acyl-carrier protein_HSR  (cytoplasm)
   Genes: g43740

13. [ACP]acetyltransferase, EC 2.3.1.38
   Pentadecanoyl-[acp]_C15H29OSR + Coenzyme A_C21H36N7O16P3S <=> Pentadecanoyl-CoA_C36H64N7O17P3S + Acyl-carrier protein_HSR  (cytoplasm)
   Genes: g43740

14. [ACP]acetyltransferase, EC 2.3.1.38
   Dodecanoyl-[acp] + Coenzyme A_C21H36N7O16P3S <=> Acyl-carrier protein_HSR + Dodecanoyl-CoA  (cytoplasm)
   Genes: g43740

15. [ACP]acetyltransferase, EC 2.3.1.38
   Tetradecanoyl-[acp] + Coenzyme A_C21H36N7O16P3S <=> Acyl-carrier protein_HSR + Tetradecanoyl-CoA  (cytoplasm)
   Genes: g43740

16. [ACP]acetyltransferase, EC 2.3.1.38
   Octanoyl-[acp]_C8H15OSR + Coenzyme A_C21H36N7O16P3S <=> Acyl-carrier protein_HSR + Octanoyl-CoA_C29H50N7O17P3S  (cytoplasm)
   Genes: g43740

17. [ACP]acetyltransferase, EC 2.3.1.38
   Decanoyl-[acp]_C10H19OSR + Coenzyme A_C21H36N7O16P3S <=> Acyl-carrier protein_HSR + Decanoyl-CoA_C31H54N7O17P3S  (cytoplasm)
   Genes: g43740

18. [ACP]acetyltransferase, EC 2.3.1.38
   Butanoyl-[acp] + Coenzyme A_C21H36N7O16P3S <=> Butanoyl-CoA + Acyl-carrier protein_HSR  (cytoplasm)

19. [ACP]acetyltransferase, EC 2.3.1.38
   Hexanoyl-[acp]_C6H11OSR + Coenzyme A_C21H36N7O16P3S <=> Acyl-carrier protein_HSR + Hexanoyl-CoA_C27H46N7O17P3S  (cytoplasm)
   Genes: g43740

20. [ACP]acetyltransferase, EC 2.3.1.38
   Hexadecenoyl-[acp]_C16H29OSR + Coenzyme A_C21H36N7O16P3S <=> Hexadecenoyl-CoA_C37H64N7O17P3S + Acyl-carrier protein_HSR  (cytoplasm)
   Genes: g43740

21. [ACP]acetyltransferase, EC 2.3.1.38
   Hexadecanoyl-[acp] + Coenzyme A_C21H36N7O16P3S <=> Acyl-carrier protein_HSR + Hexadecanoyl-CoA  (cytoplasm)
   Genes: g43740

22. [ACP]acetyltransferase, EC 2.3.1.38
   Eicosanoyl-[acp] + Coenzyme A_C21H36N7O16P3S <=> Eicosanoyl-CoA + Acyl-carrier protein_HSR  (cytoplasm)
   Genes: g43740

Subsystem: Transfer of ACP-Acyls to COA for transport and biosynthesis